A KEGG ortholog group

[Functional classification]
  KEGG Orthology (KO) > Brite Hierarchies > Protein families: metabolism > Peptidases and inhibitors
  Enzymes > 3. Hydrolases > 3.4  Acting on peptide bonds (peptidases) > 3.4.24  Metalloendopeptidases > 3.4.24.76  this ortholog
  Peptidases and inhibitors > Metallo peptidases > Family M12: astacin/adamalysin family

Name of this ortholog: flavastacin
KEGG ortholog K20138
Symbol: P40
EC: 3.4.24.76

[References]
  Tarentino AL et al. Molecular cloning and sequence analysis of flavastacin: an O-glycosylated prokaryotic zinc metalloendopeptidase. Arch Biochem Biophys 319:281-5 (1995) PMID:7771796
